xanthosine (Homo sapiens): relations recorded in Recon X
These relations were computed from reaction records, so a cited paper may support only one of the underlying steps.

xanthosine is produced from 5'-xanthylate(2-) [PMID 15699053]; 9H-xanthine [PMID 6087295, 9305963]; alpha-D-ribose 1-phosphate(2-) [PMID 6087295, 9305963]; guanosine [PMID 10348987, 14725335].
xanthosine is used to produce 9H-xanthine [PMID 6087295, 9305963]; alpha-D-ribose 1-phosphate(2-) [PMID 6087295, 9305963]; guanosine [PMID 10348987, 14725335].
xanthosine reacts with ammonium [PMID 10348987, 14725335]; hydrogenphosphate [PMID 6087295, 9305963].